CLTA-CLTC-CKAP5-TACC3, mitotic spindle organizing complex
Organism: Homo sapiens
Complex Portal accession: CPX-26706
Also called: CLTA-CLH17-KIAA0097-ERIC1 complex; CLTA-CLTCL2-CKAP5-TACC3 complex; Mitotic spindle organizing complex; Microtubule-stabilizing regulatory complex

Complex stabilizes the mitotic spindle by crosslinking adjacent microtubules within kinetochore fibres, enhancing their mechanical integrity and suppressing microtubule-catastrophe events. This stabilization is essential for maintaining spindle architecture and strengthening kinetochore-microtubule attachments, thereby ensuring accurate chromosome segregation during mitosis.

Properties: Primarily TACC3 but also CKAP5 recruits clathrin to the microtubules, and TACC3 together with CKAP5 anchors the complex to the mitotic spindle. The complex forms inter-microtubule bridges that stabilize kinetochore fibres by physically cross-linking clathrin to TACC3-CKAP5 subcomplexes on adjacent microtubules and thereby reducing microtubule-catastrophe rates by potentially increasing their residence time and promoting their accumulation on Kinetochore fibres.

Gene Ontology: mitotic spindle microtubule (GO:1990498); kinetochore microtubule (GO:0005828); mitotic spindle organization (GO:0007052); chromosome segregation (GO:0007059); mitotic cell cycle (GO:0000278)

Components:
the complex Clathrin, endocytosis-mediating complex, CLTA variant (CPX-26707)
CKAP5 (Cytoskeleton-associated protein 5, UniProt Q14008)
TACC3 (Transforming acidic coiled-coil-containing protein 3, UniProt Q9Y6A5)

All protein subunits: CKAP5, CLTA, CLTC, TACC3
Evidence: biological system reconstruction evidence based on inference from background scientific knowledge used in manual assertion (ECO:0005547)
References: PMID 23532825, PMID 21297582, PMID 28745816, PMID 22294613, PMID 23918938, PMID 29582386